Ortholog: endo-cleaving rubber dioxygenase
KEGG ortholog K23118
Symbol: roxB
EC: 1.13.11.87

Functional classification:
KEGG Orthology (KO) > Not Included in Pathway or Brite > Unclassified: metabolism > Enzymes with EC numbers
Enzymes > 1. Oxidoreductases > 1.13  Acting on single donors with incorporation of molecular oxygen (oxygenases) > 1.13.11  With incorporation of two atoms of oxygen > 1.13.11.87  endo-cleaving rubber dioxygenase

References:
Birke J et al. RoxB Is a Novel Type of Rubber Oxygenase That Combines Properties of Rubber Oxygenase RoxA and Latex Clearing Protein (Lcp). Appl Environ Microbiol 83:e00721-17 (2017) doi:10.1128/AEM.00721-17
